MNXR103290: Phosphatidylserine synthase cho

Reaction: Phosphatidylethanolamine (MNXM162287) + L-serine (MNXM737787) = ethanolamine (MNXM218) + Phosphatidylserine (MNXM732666)
Mass and charge balanced.

The same reaction in each source database:
- BiGG PSSA2_cho (Phosphatidylserine synthase cho): Ethanolamine + Phosphatidylserine = L-Serine + Phosphatidylethanolamine
